Target: SF1
Organism: Homo sapiens
Identifier: Q15637
Protein name: Splicing factor 1

Regulation collected from pathway and interaction resources:
- UHMK1 (Serine/threonine-protein kinase Kist) activates SF1 [HPRD, PhosphoSite, SIGNOR, iPTMnet, phosphoELM; PMID 16420481, 19835603, 23175611]
- PRKG1 (cGMP-dependent protein kinase 1) inhibits SF1 [HPRD, HPRD-phos, PhosphoPoint, PhosphoSite, SIGNOR, iPTMnet, phosphoELM; PMID 10449420, 17287340]
- EGR1 (Early growth response protein 1) activates SF1 [SIGNOR; PMID 19106114]
- MYC (Myc proto-oncogene protein) inhibits SF1 [SPIKE; PMID 17093053]
- Signalling regulators without a cited paper, each activates SF1: FASTK [PhosphoNetworks, Wang]; PRKACA [KEGG]
- Signalling regulators without a cited paper, each inhibits SF1: NR0B1 [KEGG]
- USF1 (Upstream stimulatory factor 1) induces transcription of SF1 [DoRothEA-A, ExTRI, HTRI, HTRIdb, NTNU.Curated, TRRUST, DoRothEA confidence A; PMID 18165439, 9605934]
- FOXP3 (Forkhead box protein P3) regulates transcription of SF1 [HTRIdb; PMID 20554955]
- SOX9 (Transcription factor SOX-9) induces transcription of SF1 [TRRUST, DoRothEA confidence D; PMID 12837698]
- USF2 (Upstream stimulatory factor 2) induces transcription of SF1 [DoRothEA-A, HTRI, HTRIdb, TRRUST, DoRothEA confidence A; PMID 18165439]
- YY1 (Transcriptional repressor protein YY1) induces transcription of SF1 [ORegAnno, DoRothEA confidence D; PMID 22951020]
- Gomafu acts on SF1 [lncrnadb; PMID 21463453]
- Phosphorylation at Ser20 by PRKG1 [HPRD, KEA, SIGNOR, phosphoELM; PMID 10449420, 17287340]
- Phosphorylation at Ser80 by UHMK1 [PhosphoSite, SIGNOR; PMID 16420481, 23175611]
- Phosphorylation at Ser82 by UHMK1 [PhosphoSite, SIGNOR; PMID 16420481, 23175611]
- Phosphorylation at Ser145 by PRKG1 [HPRD, PhosphoSite, phosphoELM]
- Phosphorylation at Ser205 by UHMK1 [HPRD, PhosphoSite, phosphoELM]
- Phosphorylation at Ser207 by UHMK1 [HPRD, PhosphoSite, phosphoELM]
- Binding partners, no direction known: AR [SPIKE, Wang; PMID 11518799]; CD2BP2 [DOMINO, SPIKE; PMID 15105431]; CPN1 [KEGG]; CYP11B1 [KEGG]; DDX17 [HINT, HPRD, IntAct, Lit-BM-17, SPIKE; PMID 26420826, 34133714, 16189514, 22365833]; NCEH1 [KEGG]; PLSCR1 [HPRD, SPIKE; PMID 16189514, 16713569]; PRPF40A [HINT, HPRD, Lit-BM-17, SPIKE; PMID 15456888, 16055720, 26420826, 38719828, 16713569]; PUF60 [HINT, HuRI; PMID 26420826, 34133714]; RBM17 [DIP, HINT, HuRI, IntAct, Lit-BM-17; PMID 17589525, 26420826, 22365833]; RBPMS [HINT, HPRD, SPIKE; PMID 26420826, 34133714, 16189514, 16713569]; SF1 [HINT, Lit-BM-17; PMID 23273425, 26420826, 22365833]; SF3A1 [HINT, IntAct, Lit-BM-17; PMID 26420826, 22365833]; TCERG1 [HINT, HPRD; PMID 11604498, 15456888, 16055720]; TRIM23 [HPRD, SPIKE; PMID 16189514]; U2AF2 [DIP, HINT, HPRD, HuRI, IntAct, LMPID, Lit-BM-17, SPIKE; PMID 23273425, 12718882, 23175611, 26420826, 35271311, 9150140, 9512519, 16189514, 22365833, 16713569]; WWP2 [HPRD, SPIKE; PMID 16189514, 16713569]

Intercellular roles and location: intracellular
NetPath pathways: Androgen receptor (AR)